# D-Galactosamine
KEGG compound C02262
Also called: D-Chondrosamine; 2-Amino-2-deoxy-D-galactose

## Properties
* Formula: C6H13NO5
* Exact mass: 179.0794
* Mol weight: 179.17

## Reactions
* D-Galactosamine + Protein N(pi)-phospho-L-histidine <=> D-Galactosamine 6-phosphate + Protein histidine (R08367, EC 2.7.1.-)

## Pathways
* Galactose metabolism (map00052)
* Amino sugar and nucleotide sugar metabolism (map00520)
* Metabolic pathways (map01100)
* Phosphotransferase system (PTS) (map02060)

## Classification
* Compounds with biological roles > Carbohydrates > Monosaccharides > Amino sugars

## Cross-references
* CAS: 7535-00-4
* PubChem: 5324
* ChEBI: 177035 60312
* PDB-CCD: 1GN[PDBj] X6X[PDBj]
* NIKKAJI: J16.141A
